Type: small molecule
Organism: Homo sapiens

Targets:
[this small molecule] up-regulates the quantity of AminoAcids (stimulus). PMID 29259120
[this small molecule] up-regulates the quantity of Thr-tRNA(Thr) (small molecule) as its precursor. PMID 25824639

Regulator: threonine
Identifier: CHEBI:26986